iHN637: Glycine and Serine Metabolism
Organism: Clostridium ljungdahlii DSM 13528
1 reaction and 2 genes.

1. Phosphoserine phosphatase (L-serine) (PSP_L), EC 3.1.3.3
   H2O + O-Phospho-L-serine => Phosphate + L-Serine  (cytosol)
   Genes: CLJU_RS04615 or CLJU_RS10625

Genes: CLJU_RS04615, CLJU_RS10625